MNXR183624: asparagine--tRNA ligase

Reaction: L-asparagine + ATP + tRNAAsn = diphosphate + AMP
Not balanced or not checked.
Compounds:
- L-asparagine (MNXM1107821; chebi:58048), C4H8N2O3, charge 0, SMILES NC(=O)C[C@H]([NH3+])C(=O)[O-]
- ATP (MNXM3; chebi:30616), C10H12N5O13P3, charge -4, SMILES NC1=NC=NC2=C1N=CN2[C@@H]1O[C@H](COP(=O)([O-])OP(=O)([O-])OP(=O)([O-])[O-])[C@@H](O)[C@H]1O
- tRNAAsn (MNXM90665; metacycM:ASN-tRNAs), C28H34N11O21P3*, charge -3, SMILES [*]OP(=O)([O-])OC[C@H]1O[C@@H](N2C=CC(N)=NC2=O)[C@H](O)[C@@H]1OP(=O)([O-])OC[C@H]1O[C@@H](N2C=CC(N)=NC2=O)[C@H](O)[C@@H]1OP(=O)([O-])OC[C@H]1O[C@@H](N2C=NC3=C(N)N=CN=C32)[C@H](O)[C@@H]1O
- diphosphate (MNXM11; chebi:33019), HO7P2, charge -3, SMILES [H]OP(=O)([O-])OP(=O)([O-])[O-]
- AMP (MNXM728294; chebi:456215), C10H12N5O7P, charge -2, SMILES NC1=NC=NC2=C1N=CN2[C@@H]1O[C@H](COP(=O)([O-])[O-])[C@@H](O)[C@H]1O
EC numbers: 6.1.1.22 (asparagine--tRNA ligase)

The same reaction in each source database:
- ModelSEED rxn40703: ATP + L-Asparagine + ASN-tRNAs = PPi + AMP
